# ScrR regulon

Organism: Shewanella sp MR-4
Source: RegPrecise 3
Regulator type: Transcription factor
Regulation mode: repressor
Size: 4 genes in 3 operons
Method: comparative genomics reconstruction; positions are relative to the first gene's start codon

Regulated operons:
- scrP. Site: AACTTAATCGATTAAGTT at -88 (score 7.1). Genes: scrP (Shewmr4_0064): Sucrose phosphorylase (EC 2.4.1.7).
- scrT. Site: AACTTAATCGATTAAGTT at -186 (score 7.1). Genes: scrT (Shewmr4_0065): Predicted sucrose permease, MFS family, FucP subfamily.
- omp(Scr)-scrK. Site: AACTTAATCGATTAAGAT at -124 (score 6.9). Genes: omp(Scr) (Shewmr4_0066): Predicted sucrose-specific TonB-dependent receptor; scrK (Shewmr4_0067): Fructokinase (EC 2.7.1.4).

Biological process: Sucrose utilization
Effector: Sucrose
Regulator family: LacI
Regulator locus tag: Shewmr4_0063
Regulog: ScrR - Shewanellaceae
